Pathway figure: Scheme of the proposed function of MIG6 and the underlying mechanism in endothelial cells
Paper: Mitogen-Inducible Gene 6 Inhibits Angiogenesis by Binding to SHC1 and Suppressing Its Phosphorylation. Lixian Liu, et al. Front Cell Dev Biol. 2021;9:634242. PMC7937727, F7
Candidate Homo sapiens genes, from OCR of the figure and alias matching: SHC1, MAPK3, MAPK1

Caption: Scheme of the proposed function of MIG6 and the underlying mechanism in endothelial cells. Shown is the proposed working model displaying that MIG6 restrains SHC1 signaling pathway by binding to it and inhibiting its phosphorylation, leading to reduced ERK1/2 activation and EC proliferation and migration, thus resulting in the inhibition of angiogenesis.
